ModelSEED biochemistry: transport reactions without an EC number (part 15 of 32)

5116 reactions.

Acetylated Alginate [inside] <=> Acetylated Alginate [outside]
  Alginate production outer membrane protein, rxn13920
2-heptyl-3-hydroxy-4-quinolone [inside] <=> 2-heptyl-3-hydroxy-4-quinolone [outside]
  PQS release, rxn13924
10 NADH [inside] + 45 H+ [inside] + 10 Ubiquinone-8 [inside] => 10 NAD [inside] + 35 H+ [outside] + 10 Ubiquinol-8 [inside]
  NADH dehydrogenase (ubiquinone-8 & 3.5 protons), rxn13927
10 NADH [inside] + 45 H+ [inside] + 10 Ubiquinone-8 [inside] => 10 NAD [inside] + 35 H+ [outside] + 10 Ubiquinol-8 [inside]
  NADH dehydrogenase (ubiquinone-8 & 3.5 protons), rxn13928; obsolete duplicate of rxn13927, rxn13935, rxn13945
Phosphoenolpyruvate [inside] + D-Mannitol [outside] => Pyruvate [inside] + D-mannitol, 1-(dihydrogenphosphate) [inside]
  mannitol transport via PEP:Pyr PTS, rxn13934; dG'0 -9.3 +/- 1.5 kcal/mol (dGPredictor); MetaCyc TRANS-RXN-156; BiGG MNLpts, MNLptspp; also called TRANS-RXN-156.cp; mannitol-specific PTS system IIA component; mannitol-specific PTS system IIBC component; obsolete duplicate of rxn05617, rxn08949, rxn13944, rxn27343
10 NADH [inside] + 45 H+ [inside] + 10 Ubiquinone-8 [inside] => 10 NAD [inside] + 35 H+ [outside] + 10 Ubiquinol-8 [inside]
  NADH dehydrogenase (ubiquinone-8 & 3.5 protons), rxn13935; obsolete duplicate of rxn13927, rxn13928, rxn13945
H2O [inside] + 2 Undecaprenyl-diphospho-N-acetylmuramoyl--N-acetylglucosamine-L-ala-D-glu-meso-2-6-diaminopimeloyl-D-ala-D-ala [inside] <=> 2 H+ [inside] + 2 Bactoprenyl diphosphate [inside] + two linked disacharide pentapeptide murein units (uncrosslinked, middle of chain) [outside]
  Peptidoglycan subunit synthesis, rxn13936; also called murein polymerizing transglycosylase; obsolete duplicate of rxn08957, rxn13946
Phosphoenolpyruvate [inside] + D-Mannitol [outside] => Pyruvate [inside] + D-mannitol, 1-(dihydrogenphosphate) [inside]
  mannitol transport via PEP:Pyr PTS, rxn13944; dG'0 -9.3 +/- 1.5 kcal/mol (dGPredictor); MetaCyc TRANS-RXN-156; BiGG MNLpts, MNLptspp; also called TRANS-RXN-156.cp; mannitol-specific PTS system IIA component; mannitol-specific PTS system IIBC component; obsolete duplicate of rxn05617, rxn08949, rxn13934, rxn27343
10 NADH [inside] + 45 H+ [inside] + 10 Ubiquinone-8 [inside] => 10 NAD [inside] + 35 H+ [outside] + 10 Ubiquinol-8 [inside]
  NADH dehydrogenase (ubiquinone-8 & 3.5 protons), rxn13945; obsolete duplicate of rxn13927, rxn13928, rxn13935
H2O [inside] + 2 Undecaprenyl-diphospho-N-acetylmuramoyl--N-acetylglucosamine-L-ala-D-glu-meso-2-6-diaminopimeloyl-D-ala-D-ala [inside] <=> 2 H+ [inside] + 2 Bactoprenyl diphosphate [inside] + two linked disacharide pentapeptide murein units (uncrosslinked, middle of chain) [outside]
  Peptidoglycan subunit synthesis, rxn13946; also called murein polymerizing transglycosylase; obsolete duplicate of rxn08957, rxn13936
Ubiquinol-8 [inside] + Cytochrome-C-ox [inside] <=> 2 H+ [outside] + Ubiquinone-8 [inside] + Cytochrome-C-red [inside]
  cytochrome-c reductase (ubiquinol: 2 protons), rxn14412
Menaquinol 8 [inside] + Cytochrome-C-ox [inside] <=> 2 H+ [outside] + Menaquinone 8 [inside] + Cytochrome-C-red [inside]
  cytochrome-c reductase (menaquinol: 2 protons), rxn14414
0.5 O2 [inside] + 4 H+ [inside] + 3 Cytochrome-C-red [inside] <=> H2O [inside] + 2 H+ [outside] + 3 Cytochrome-C-ox [inside]
  cytochrome-c oxidase (2 protons translocated), rxn14415; not balanced as written (CI:4)
0.5 O2 [inside] + 6 H+ [inside] + Cytochrome-C-red [inside] <=> H2O [inside] + 4 H+ [outside] + Cytochrome-C-ox [inside]
  cytochrome-c oxidase (2 protons translocated), rxn14416
Ubiquinol-8 [inside] + Cytochrome-bd-ox [inside] <=> 2 H+ [outside] + Ubiquinone-8 [inside] + Cytochrome-bd-red [inside]
  cytochrome-bd reductase (ubiquinol: 2 protons), rxn14418
0.5 O2 [inside] + 4 H+ [inside] + Cytochrome-bd-red [inside] <=> H2O [inside] + 2 H+ [outside] + Cytochrome-bd-ox [inside]
  cytochrome-bd oxidase (2 protons translocated), rxn14419
Menaquinol 8 [inside] + Cytochrome-bd-ox [inside] <=> 2 H+ [outside] + Menaquinone 8 [inside] + Cytochrome-bd-red [inside]
  cytochrome-bd reductase (menaquinol: 2 protons), rxn14420
Ubiquinol-8 [inside] + Cytochrome-bo-ox [inside] <=> 2 H+ [outside] + Ubiquinone-8 [inside] + Cytochrome-bo-red [inside]
  cytochrome-bo reductase (ubiquinol: 2 protons), rxn14421
0.5 O2 [inside] + 4 H+ [inside] + Cytochrome-bo-red [inside] <=> H2O [inside] + 2 H+ [outside] + Cytochrome-bo-ox [inside]
  cytochrome-bd oxidase (2 protons translocated), rxn14422
Menaquinol 8 [inside] + Cytochrome-aa-ox [inside] <=> 2 H+ [outside] + Menaquinone 8 [inside] + Cytochrome-aa-red [inside]
  cytochrome-aa reductase (menaquinol: 2 protons), rxn14423
0.5 O2 [inside] + 4 H+ [inside] + Cytochrome-aa-red [inside] <=> H2O [inside] + 2 H+ [outside] + Cytochrome-aa-ox [inside]
  cytochrome-aa oxidase (2 protons translocated), rxn14424
Ubiquinol-8 [inside] + Cytochrome-cbb-ox [inside] <=> 2 H+ [outside] + Ubiquinone-8 [inside] + Cytochrome-cbb-red [inside]
  cytochrome oxidase cbb3 (Ubiquinol-8: 2 protons), rxn14425
0.5 O2 [inside] + 4 H+ [inside] + Cytochrome-cbb-red [inside] <=> H2O [inside] + 2 H+ [outside] + Cytochrome-cbb-ox [inside]
  cytochrome oxidase cbb3 (Ubiquinol-8: 2 protons), rxn14426
3 H+ [outside] + Nitrate [inside] + Cytochrome-C-red [inside] <=> H2O [inside] + Nitrite [inside] + Cytochrome-C-ox [inside]
  Nitrate reductase cytochrome-c type (2 protons translocated), rxn14427
Choline [outside] + Na+ [outside] <=> Choline [inside] + Na+ [inside]
  ACH1-RXN.ce, rxn19034; MetaCyc ACH1-RXN
Acetylcholine [outside] <=> Acetylcholine [inside]
  ACH3-RXN.cv, rxn19035; MetaCyc ACH3-RXN
H+ [inside] <=> H+ [outside]
  RXN-12351.cp, rxn22797; dG'0 0.0 +/- 0.0 kcal/mol (Group contribution); MetaCyc RXN-12351, RXN-14452, RXN0-1565, RXN0-1682, RXN0-1684, RXN0-1701; BiGG Htex; Rhea 34979, 34980, 34981, 34982; also called EX_h_e; R_TCM21; R_TCP22; R_TCX18; obsolete duplicate of rxn08730, rxn11009, rxn31161, rxn31178, rxn31202, rxn34471
Phosphoenolpyruvate [inside] + 2-amino-4-O-(2-amino-2-deoxy-beta-D-glucopyranosyl)-2-deoxy-beta-D-glucopyranose [outside] <=> Pyruvate [inside] + beta-D-glucosaminyl-(1->4)-beta-D-glucosamine-6-phosphate [inside]
  transport of beta-D-glucosaminyl-(1->4)-beta-D-glucosamine by PTS, rxn23061; dG'0 -7.9 +/- 0.4 kcal/mol (eQuilibrator); MetaCyc RXN-12631; also called transport of GlcN-GlcN by PTS
Phosphoenolpyruvate [inside] + N-Acetyl-D-glucosamine [outside] <=> Pyruvate [inside] + N-Acetyl-D-glucosamine 6-phosphate [inside]
  transport of N-acetyl-D-glucosamine by PTS, rxn23064; dG'0 -8.4 +/- 0.7 kcal/mol (eQuilibrator); MetaCyc RXN-12634; BiGG ACGApts, ACGAptspp; also called N-Acetyl-D-glucosamine transport via PEP:Pyr PTS; obsolete duplicate of rxn05485, rxn08041
Phosphoenolpyruvate [inside] + N-Acetyl-beta-D-glucosamine [outside] => Pyruvate [inside] + N-Acetyl-D-glucosamine 6-phosphate [inside]
  TRANS-RXN-167.cp, rxn23065; dG'0 -9.0 +/- 0.6 kcal/mol (eQuilibrator)
Oxaloacetate [outside] <=> Oxaloacetate [inside]
  RXN-13407.cm, rxn23651; dG'0 0.0 +/- 1.0 kcal/mol (Group contribution); MetaCyc RXN-13407, TRANS-RXN-226; BiGG OAAt; also called JM_Cre_602; Oxaloacetate transport; R_TCX17; TRANS-RXN-226.cd; obsolete duplicate of rxn13365, rxn27375, rxn31201
NAD [outside] <=> NAD [inside]
  RXN-5802.ce, rxn24116; MetaCyc RXN-5802; BiGG NADtn, YEA6, YIA6; also called NAD transport through pores; NAD(+) transport; NAD+ transport; Putative NAD+ transporter; obsolete duplicate of rxn13361, rxn30216, rxn33812, rxn33813, rxn33817, rxn33824, rxn33825
2 Fe+2 [outside] <=> 2 Fe+2 [inside]
  RXN-9458.ce, rxn25583; MetaCyc RXN-9458, TRANS-RXN-171
Fe(II)-NA [outside] <=> Fe(II)-NA [inside]
  RXN-9473.ce, rxn25598; MetaCyc RXN-9473
Phosphoenolpyruvate [inside] + N-Acetylmuramate [outside] => Pyruvate [inside] + N-Acetyl-beta-muramate 6-phosphate [inside]
  RXN0-17.cp, rxn25991; dG'0 -9.9 +/- 0.4 kcal/mol (eQuilibrator); MetaCyc RXN0-17
4 H+ [inside] <=> 4 H+ [outside]
  RXN0-5267.cp, rxn26298; dG'0 0.0 +/- 0.0 kcal/mol (Group contribution); MetaCyc RXN-13519, RXN0-5267, TRANS-RXN-395; also called RXN0-5267.cw; vectoral H+ export
Phosphoenolpyruvate [inside] + Chitobiose [outside] => Pyruvate [inside] + chitobiose-6-phosphate [inside]
  transport of chitobiose, rxn27342; dG'0 -9.1 +/- 0.4 kcal/mol (eQuilibrator); MetaCyc TRANS-RXN-155B; BiGG CHITOBpts; also called Chitobiose transport via PTS
Phosphoenolpyruvate [inside] + D-Mannitol [outside] => Pyruvate [inside] + D-mannitol, 1-(dihydrogenphosphate) [inside]
  TRANS-RXN-156.cp, rxn27343; dG'0 -9.3 +/- 1.5 kcal/mol (dGPredictor); MetaCyc TRANS-RXN-156; BiGG MNLpts, MNLptspp; also called mannitol transport via PEP:Pyr PTS; mannitol-specific PTS system IIA component; mannitol-specific PTS system IIBC component; obsolete duplicate of rxn05617, rxn08949, rxn13934, rxn13944
Phosphoenolpyruvate [inside] + beta-D-Glucose [outside] => Pyruvate [inside] + beta-D-Glucose 6-phosphate [inside]
  transport of glucose by PTS, rxn27344; dG'0 -9.4 +/- 1.5 kcal/mol (dGPredictor); MetaCyc TRANS-RXN-157
Phosphoenolpyruvate [inside] + GLUM [outside] <=> Pyruvate [inside] + D-Glucosamine phosphate [inside]
  TRANS-RXN-167A.cp, rxn27345; MetaCyc TRANS-RXN-167A; BiGG GAMpts, GAMptspp; also called D-glucosamine transport via PEP:Pyr PTS; mannose-specific PTS system component IIAB; mannose-specific PTS system component IIC; mannose-specific PTS system component IID; obsolete duplicate of rxn05569, rxn08592
Fe-siderophores [outside] <=> Fe-siderophores [inside]
  TRANS-RXN-172.ce, rxn27346; MetaCyc TRANS-RXN-172
Carnitine [outside] + O-Acyl-L-Carnitines [inside] <=> Carnitine [inside] + O-Acyl-L-Carnitines [outside]
  Transport of L-carnitine and O-acyl-L-carnitine, rxn27347; MetaCyc TRANS-RXN-177
Carnitine [outside] + O-Acyl-L-Carnitines [inside] <=> Carnitine [inside] + O-Acyl-L-Carnitines [outside]
  Transport of L-carnitine and O-acyl-L-carnitine, rxn27348; MetaCyc TRANS-RXN-177; obsolete duplicate of rxn27347, rxn39042
H+ [outside] + Purine [outside] <=> H+ [inside] + Purine [inside]
  TRANS-RXN-195.ce, rxn27354; MetaCyc TRANS-RXN-195; also called purine:H+ symport
H+ [outside] + Zeatin [outside] <=> H+ [inside] + Zeatin [inside]
  TRANS-RXN-200.ce, rxn27355; MetaCyc TRANS-RXN-200
H+ [outside] + cis-Zeatin [outside] <=> H+ [inside] + cis-Zeatin [inside]
  TRANS-RXN-201.ce, rxn27356; MetaCyc TRANS-RXN-201
H+ [outside] + Caffeine [outside] <=> H+ [inside] + Caffeine [inside]
  TRANS-RXN-202.ce, rxn27357; MetaCyc TRANS-RXN-202
H+ [outside] + trans-Zeatin riboside [outside] <=> H+ [inside] + trans-Zeatin riboside [inside]
  TRANS-RXN-204.ce, rxn27358; MetaCyc TRANS-RXN-204
H+ [outside] + cis-Zeatin riboside [outside] <=> H+ [inside] + cis-Zeatin riboside [inside]
  TRANS-RXN-205.ce, rxn27359; MetaCyc TRANS-RXN-205
Phosphoenolpyruvate [inside] <=> Phosphoenolpyruvate [outside]
  transport of PEP, rxn27360; MetaCyc TRANS-RXN-210, TRANS-RXN-400; also called Transport of phopshoenolpyruvate
L-Glutamate [inside] + Cystine [outside] <=> L-Glutamate [outside] + Cystine [inside]
  cystine/glutamate antiport, rxn27361; MetaCyc TRANS-RXN-211
Formate [inside] + Oxalate [outside] <=> Formate [outside] + Oxalate [inside]
  TRANS-RXN-213.ce, rxn27362; MetaCyc TRANS-RXN-213; also called oxalate:formate antiporter
2 H+ [outside] <=> 2 H+ [inside]
  TRANS-RXN-218.cd, rxn27372; dG'0 0.0 +/- 0.0 kcal/mol (Group contribution); MetaCyc TRANS-RXN-218; also called TRANS-RXN-218.ce
L-Malate [inside] <=> L-Malate [outside]
  TRANS-RXN-224.cm, rxn27373; dG'0 0.0 +/- 0.9 kcal/mol (Group contribution); MetaCyc TRANS-RXN-224, TRANS-RXN-225, TRANS-RXN-374; BiGG MALtex; also called EX_mal_L_e; Malate transport via diffusion; R_TCV2; R_TCX6; obsolete duplicate of rxn08868, rxn10967, rxn27374, rxn31184, rxn31192
L-Malate [inside] <=> L-Malate [outside]
  TRANS-RXN-225.cd, rxn27374; dG'0 0.0 +/- 0.9 kcal/mol (Group contribution); MetaCyc TRANS-RXN-224, TRANS-RXN-225, TRANS-RXN-374; BiGG MALtex; also called EX_mal_L_e; Malate transport via diffusion; R_TCV2; R_TCX6; obsolete duplicate of rxn08868, rxn10967, rxn27373, rxn31184, rxn31192
Oxaloacetate [inside] <=> Oxaloacetate [outside]
  TRANS-RXN-226.cd, rxn27375; dG'0 0.0 +/- 1.0 kcal/mol (Group contribution); MetaCyc RXN-13407, TRANS-RXN-226; BiGG OAAt; also called JM_Cre_602; Oxaloacetate transport; RXN-13407.cm; R_TCX17; obsolete duplicate of rxn13365, rxn23651, rxn31201
H+ [outside] + Cadaverine [outside] <=> H+ [inside] + Cadaverine [inside]
  TRANS-RXN0-212.cp, rxn27376; MetaCyc TRANS-RXN0-212; Rhea 29711, 29712, 29713, 29714; also called cadaverine:proton symport
Na+ [outside] + 2,3-Dioxo-L-gulonate [outside] <=> Na+ [inside] + 2,3-Dioxo-L-gulonate [inside]
  TRANS-RXN0-235.cp, rxn27377; MetaCyc TRANS-RXN0-235; Rhea 28811, 28812, 28813, 28814; also called 2,3-dioxo-L-gulonate:Na+ symport
L-Arginine [inside] + L-Glutamine [outside] <=> L-Arginine [outside] + L-Glutamine [inside]
  sodium independent glutamine/arginine exchange, rxn27379; MetaCyc TRANS-RXN66-1231
H2O [inside] + ATP [inside] + Peptides [outside] => ADP [inside] + Phosphate [inside] + H+ [inside] + Peptides [inside]
  ABC-22-RXN.cp, rxn27632; dG'0 -6.3 +/- 0.1 kcal/mol (eQuilibrator)
H2O [inside] + ATP [inside] + Aliphatic-Sulfonates [outside] => ADP [inside] + Phosphate [inside] + H+ [inside] + Aliphatic-Sulfonates [inside]
  ABC-56-RXN.cp, rxn27637; dG'0 -6.3 +/- 0.1 kcal/mol (eQuilibrator)
4 H+ [inside] <=> 4 H+ [outside]
  vectoral H+ export, rxn28230; dG'0 0.0 +/- 0.0 kcal/mol (Group contribution); MetaCyc RXN-13519, RXN0-5267, TRANS-RXN-395; also called RXN0-5267.cp; RXN0-5267.cw; obsolete duplicate of rxn26298, rxn28701
EG11489-MONOMER [inside] <=> EG11489-MONOMER [outside]
  RXN-5068.ce, rxn28303
Neu5Ac [outside] <=> Neu5Ac [inside]
  RXN0-0.ce, rxn28539; MetaCyc RXN0-0; BiGG ACNAMtex; Rhea 28991, 28992, 28993, 28994; also called N-acetylneuraminate transport via diffusion; obsolete duplicate of rxn08051
Zn2+ [outside] <=> Zn2+ [inside]
  RXN0-12.ce, rxn28559; MetaCyc RXN0-12; BiGG ZN2tpp, Zn2tex; Rhea 29351, 29352, 29353, 29354; also called RXN0-12.cp; zinc (Zn+2) transport via diffusion; zinc transport in via permease (no H+); obsolete duplicate of rxn09390, rxn09391
Cbl [outside] <=> Cbl [inside]
  RXN0-2121.ce, rxn28561; MetaCyc RXN0-1565; Rhea 29719, 29720, 29721, 29722; also called RXN0-1565.cp
Cbl [outside] <=> Cbl [inside]
  RXN0-1565.cp, rxn28562; MetaCyc RXN0-1565; Rhea 29719, 29720, 29721, 29722; also called RXN0-2121.ce; obsolete duplicate of rxn28561
ferric enterobactin [outside] <=> ferric enterobactin [inside]
  RXN0-2181.ce, rxn28564; MetaCyc RXN0-1682, RXN0-2181
Carbohydrates [outside] <=> Carbohydrates [inside]
  RXN0-1683.ce, rxn28565
1F-beta-D-Fructosylsucrose [outside] <=> 1F-beta-D-Fructosylsucrose [inside]
  RXN0-1683.ce.maizeexp.1-KESTOTRIOSE_1-KESTOTRIOSE, rxn28566
Levan n [outside] <=> Levan n [inside]
  RXN0-1683.ce.maizeexp.6-KESTOSE_6-KESTOSE, rxn28567
6G-kestotriose [outside] <=> 6G-kestotriose [inside]
  RXN0-1683.ce.maizeexp.6G-KESTOTETRAOSE_6G-KESTOTETRAOSE, rxn28568
alpha-D-Galactose [outside] <=> alpha-D-Galactose [inside]
  RXN0-1683.ce.maizeexp.ALPHA-D-GALACTOSE_ALPHA-D-GALACTOSE, rxn28569
alpha-D-Glucose [outside] <=> alpha-D-Glucose [inside]
  RXN0-1683.ce.maizeexp.ALPHA-GLUCOSE_ALPHA-GLUCOSE, rxn28570
alpha-Maltose [outside] <=> alpha-Maltose [inside]
  RXN0-1683.ce.maizeexp.ALPHA-MALTOSE_ALPHA-MALTOSE, rxn28571; also called maltose transmembrane transporter activity, starch catabolic processinner membrane
beta-D-Fructose [outside] <=> beta-D-Fructose [inside]
  RXN0-1683.ce.maizeexp.BETA-D-FRUCTOSE_BETA-D-FRUCTOSE, rxn28572
1,6-kestotetraose [outside] <=> 1,6-kestotetraose [inside]
  RXN0-1683.ce.maizeexp.BIFURCOSE_BIFURCOSE, rxn28573
Melitose [outside] <=> Melitose [inside]
  RXN0-1683.ce.maizeexp.CPD-1099_CPD-1099, rxn28574
N-Acetyl-beta-D-galactosamine [outside] <=> N-Acetyl-beta-D-galactosamine [inside]
  RXN0-1683.ce.maizeexp.CPD-12557_CPD-12557, rxn28575
Xylobiose [outside] <=> Xylobiose [inside]
  RXN0-1683.ce.maizeexp.CPD-13037_CPD-13037, rxn28576
(+)-Xylose [outside] <=> (+)-Xylose [inside]
  RXN0-1683.ce.maizeexp.CPD-13038_CPD-13038, rxn28577
Stachyose [outside] <=> Stachyose [inside]
  RXN0-1683.ce.maizeexp.CPD-170_CPD-170, rxn28578
6G,6-kestotetraose [outside] <=> 6G,6-kestotetraose [inside]
  RXN0-1683.ce.maizeexp.CPD-2281_CPD-2281, rxn28579
L-Iditol [outside] <=> L-Iditol [inside]
  RXN0-1683.ce.maizeexp.CPD-369_CPD-369, rxn28580
L-Sorbose [outside] <=> L-Sorbose [inside]
  RXN0-1683.ce.maizeexp.CPD-9569_CPD-9569, rxn28581; BiGG SRB_Lt, U157; also called L-sorbose reversible transport; Transport of sorbose; obsolete duplicate of rxn05653, rxn38740
D-Lyxulose [outside] <=> D-Lyxulose [inside]
  RXN0-1683.ce.maizeexp.D-XYLULOSE_D-XYLULOSE, rxn28582
beta D-Galactose [outside] <=> beta D-Galactose [inside]
  RXN0-1683.ce.maizeexp.GALACTOSE_GALACTOSE, rxn28583; BiGG GALBDtex; also called beta D-galactose transport via diffusion; obsolete duplicate of rxn08574, rxn38742
beta-D-Glucose [outside] <=> beta-D-Glucose [inside]
  RXN0-1683.ce.maizeexp.GLC_GLC, rxn28584
LACT [outside] <=> LACT [inside]
  RXN0-1683.ce.maizeexp.LACTOSE_LACTOSE, rxn28585; BiGG LCTStex; also called Lactose transport via diffusion; obsolete duplicate of rxn08780, rxn32685
Maltose [outside] <=> Maltose [inside]
  RXN0-1741.ce, rxn28586; MetaCyc RXN-14351, RXN0-1741, TRANS-RXN-239, TRANS-RXN0-575; BiGG MALTtexi; Rhea 29731, 29732, 29733, 29734, 33171, 33172; also called TRANS-RXN4LZ-4.cd; maltoseMaltotriose transport via diffusion irreversible; obsolete duplicate of rxn08874, rxn29235, rxn29412, rxn33187, rxn33191
Maltotetraose [outside] <=> Maltotetraose [inside]
  RXN0-1683.ce.maizeexp.MALTOTETRAOSE_MALTOTETRAOSE, rxn28587; BiGG MALTTTRtexi; also called maltotetraoseMaltotriose transport via diffusion irreversible; obsolete duplicate of rxn08878, rxn32029, rxn32030
Amylotriose [outside] <=> Amylotriose [inside]
  RXN0-1683.ce.maizeexp.MALTOTRIOSE_MALTOTRIOSE, rxn28588; BiGG MALTTRtexi; also called Maltotriose transport via diffusion irreversible; obsolete duplicate of rxn08876, rxn33303, rxn33307
D-Mannitol [outside] <=> D-Mannitol [inside]
  RXN0-1683.ce.maizeexp.MANNITOL_MANNITOL, rxn28589; BiGG MNLtex; also called mannitol transport via diffusion; obsolete duplicate of rxn08950, rxn38749
Melibiose [outside] <=> Melibiose [inside]
  RXN0-1683.ce.maizeexp.MELIBIOSE_MELIBIOSE, rxn28590; BiGG MELIBtex; also called melibiose transport via diffusion; obsolete duplicate of rxn08908, rxn33445
N-Acetyl-alpha-D-glucosamine 1-phosphate [outside] <=> N-Acetyl-alpha-D-glucosamine 1-phosphate [inside]
  RXN0-1683.ce.maizeexp.N-ACETYL-D-GLUCOSAMINE-1-P_N-ACETYL-D-GLUCOSAMINE-1-P, rxn28591
N-Acetyl-beta-D-glucosamine [outside] <=> N-Acetyl-beta-D-glucosamine [inside]
  RXN0-1683.ce.maizeexp.N-ACETYL-D-GLUCOSAMINE_N-ACETYL-D-GLUCOSAMINE, rxn28592
Inulin [outside] <=> Inulin [inside]
  RXN0-1683.ce.maizeexp.NYSTOSE_NYSTOSE, rxn28593
Sucrose [outside] <=> Sucrose [inside]
  TRANS-RXNBWI-115454.ce, rxn28594; BiGG SUCRtex; also called R_TCV4; sucrose transport transport via diffusion; obsolete duplicate of rxn09275, rxn31186, rxn33423
TRHL [outside] <=> TRHL [inside]
  RXN0-1683.ce.maizeexp.TREHALOSE_TREHALOSE, rxn28595; BiGG TREtex; Rhea 17629, 17630, 17631, 17632; also called trehalose transport via diffusion; obsolete duplicate of rxn09323
alpha-D-Xylose [outside] <=> alpha-D-Xylose [inside]
  RXN0-1683.ce.maizeexp.XYLOSE_XYLOSE, rxn28596
Fe(III)dicitrate [outside] <=> Fe(III)dicitrate [inside]
  RXN0-1684.ce, rxn28597; MetaCyc RXN0-1684, RXN0-2261; also called RXN0-1684.cp
Fe(III)dicitrate [outside] <=> Fe(III)dicitrate [inside]
  RXN0-1684.cp, rxn28598; MetaCyc RXN0-1684, RXN0-2261; also called RXN0-1684.ce; obsolete duplicate of rxn28597
Ferrichrome [outside] <=> Ferrichrome [inside]
  RXN0-2241.ce, rxn28599; MetaCyc RXN0-1701, RXN0-2241; also called RXN0-1701.cp
Ferrichrome [outside] <=> Ferrichrome [inside]
  RXN0-1701.cp, rxn28600; MetaCyc RXN0-1701, RXN0-2241; also called RXN0-2241.ce; obsolete duplicate of rxn28599
coprogen [outside] <=> coprogen [inside]
  RXN0-1702.ce, rxn28601; MetaCyc RXN0-1702; also called RXN0-1702.cp
coprogen [outside] <=> coprogen [inside]
  RXN0-1702.cp, rxn28602; MetaCyc RXN0-1702; also called RXN0-1702.ce; obsolete duplicate of rxn28601
ferric 2,3-dihydroxybenzoylserine [outside] <=> ferric 2,3-dihydroxybenzoylserine [inside]
  RXN0-1721.ce, rxn28603; MetaCyc RXN0-1721
H+ [outside] + Inosine [inside] <=> H+ [inside] + Inosine [outside]
  transport of inosine, rxn28604; MetaCyc RXN0-18; Rhea 29211, 29212, 29213, 29214; also called inosine:proton antiport
Long-Chain-Fatty-Acids [outside] <=> Long-Chain-Fatty-Acids [inside]
  RXN0-1802.ce, rxn28605; MetaCyc RXN0-1802, TRANS-RXN0-443; also called TRANS-RXN0-443.cp
Oleate [outside] <=> Oleate [inside]
  TRANS-RXNAVI-26408.ce.brachyexp.OLEATE-CPD_OLEATE-CPD, rxn28606; Rhea 33655, 33656, 33657, 33658
Unspecified-Ion-Or-Solute [outside] <=> Unspecified-Ion-Or-Solute [inside]
  RXN0-1804.ce, rxn28607; also called TRANS-RXN-86.cp
O-Acetyl-L-serine [inside] <=> O-Acetyl-L-serine [outside]
  RXN0-1923.ce, rxn28608; MetaCyc RXN0-1923; BiGG ACSERtex, ACSERtpp; Rhea 29659, 29660, 29661, 29662; also called O-Acetyl-L-serine export via facilitated transport; O-Acetyl-L-serine transport via diffusion; O-acetyl-L-serine export; RXN0-1923.cp; obsolete duplicate of rxn08059, rxn08060, rxn33475, rxn34353, rxn34480
Acetate [outside] <=> Acetate [inside]
  RXN0-1981.cp, rxn28609; MetaCyc TRANS-RXN-455; BiGG ACtex, ACtm, ACtp, ACtr, U122; also called Acetate transport via diffusion; EX_ac_e; R_TCP32; Transport of acetate; obsolete duplicate of rxn08063, rxn09787, rxn09866, rxn10904, rxn31359
Glyoxalate [outside] <=> Glyoxalate [inside]
  RXN0-1982.cp, rxn28610; dG'0 0.0 +/- 0.8 kcal/mol (Group contribution); MetaCyc RXN0-1982; BiGG GLXt, GLXtp; Rhea 29723, 29724, 29725, 29726; also called JM_Cre_661; glyoxylate transport; obsolete duplicate of rxn09839, rxn13305, rxn34139, rxn34224
H+ [outside] + Guanosine [inside] <=> H+ [inside] + Guanosine [outside]
  Transport of guanosine, rxn28613; MetaCyc RXN0-22; Rhea 29583, 29584, 29585, 29586; also called guanosine:proton antiport
Hydrophilic-Solute-Or-Ion-LT-600Da [outside] <=> Hydrophilic-Solute-Or-Ion-LT-600Da [inside]
  RXN0-2481.ce, rxn28616
Mono-Di-And-Tri-Saccharides-LT-600Da [outside] <=> Mono-Di-And-Tri-Saccharides-LT-600Da [inside]
  RXN0-2542.ce, rxn28617
Na+ [outside] + Drugs [inside] <=> Na+ [inside] + Drugs [outside]
  transport of a drug, rxn28618
Glycolate [outside] <=> Glycolate [inside]
  RXN0-5111.cp, rxn28666; dG'0 0.0 +/- 0.5 kcal/mol (Group contribution); BiGG GLYCLTtex; Rhea 29447, 29448, 29449, 29450; also called glycolate transport via diffusion; nk; transport of glycolate (passive); obsolete duplicate of rxn08653, rxn12426, rxn31173, rxn31190, rxn34295
H+ [outside] + Cycloserine [outside] <=> H+ [inside] + Cycloserine [inside]
  RXN0-5203.cp, rxn28671; MetaCyc RXN0-5203; Rhea 70703, 70704, 70705, 70706; also called D-cycloserine:proton symport
4 H+ [inside] <=> 4 H+ [outside]
  RXN0-5267.cw, rxn28701; dG'0 0.0 +/- 0.0 kcal/mol (Group contribution); MetaCyc RXN-13519, RXN0-5267, TRANS-RXN-395; also called RXN0-5267.cp; vectoral H+ export; obsolete duplicate of rxn26298, rxn28230
Enterobactin [inside] <=> Enterobactin [outside]
  Transport of enterobactin, rxn28793; MetaCyc TRANS-RXN-357; also called TRANS-RXN0-496.cp
H+ [outside] + alpha-L-arabinopyranose [outside] <=> H+ [inside] + alpha-L-arabinopyranose [inside]
  TRANS-RXN-10.cp, rxn29024
Succinate [inside] + L-Aspartate [outside] <=> Succinate [outside] + L-Aspartate [inside]
  TRANS-RXN-106A.cp, rxn29025; dG'0 0.0 +/- 1.3 kcal/mol (Group contribution); MetaCyc TRANS-RXN-106A; Rhea 29343, 29344, 29345, 29346; also called aspartate:succinate antiport
Succinate [inside] + L-Malate [outside] <=> Succinate [outside] + L-Malate [inside]
  TRANS-RXN-106B.cp, rxn29026; dG'0 0.0 +/- 1.2 kcal/mol (Group contribution); MetaCyc TRANS-RXN-106B; BiGG DIC1_1, DICtm; Rhea 29327, 29328, 29329, 29330; also called dicarboxylate transport; dicarboxylate transporter; malate:succinate antiport; obsolete duplicate of rxn09767
3 H+ [outside] + C4-dicarboxylates [outside] <=> 3 H+ [inside] + C4-dicarboxylates [inside]
  TRANS-RXN-106D.cp, rxn29027
L-Aspartate [outside] + 3 H+ [outside] <=> L-Aspartate [inside] + 3 H+ [inside]
  L-asparate transport via proton symport (3 H) (periplasm), rxn29029; dG'0 0.0 +/- 1.0 kcal/mol (Group contribution); BiGG ASPt2_3, ASPt2_3pp; also called L-asparate transport via proton symport (3 H); obsolete duplicate of rxn10155
H+ [outside] + Nucleosides [outside] <=> H+ [inside] + Nucleosides [inside]
  TRANS-RXN-108.cp, rxn29031; MetaCyc TRANS-RXN-108, TRANS-RXN-495; also called nucleoside:proton symport; purine nucleoside:H+ symport
H+ [outside] + L-Rhamnose [outside] <=> H+ [inside] + L-Rhamnose [inside]
  TRANS-RXN-112.cp, rxn29044; MetaCyc TRANS-RXN-112; BiGG RMNt, RMNtpp; Rhea 29947, 29948, 29949, 29950; also called L-rhamnose transport via proton symport; L-rhamnose:proton symport; obsolete duplicate of rxn05646, rxn09230
L-Glutamate [outside] + 2 Na+ [outside] <=> L-Glutamate [inside] + 2 Na+ [inside]
  TRANS-RXN-122.cp, rxn29048; MetaCyc TRANS-RXN-122; also called glutamate:Na+ symport
L-Isoleucine [outside] + Na+ [outside] <=> L-Isoleucine [inside] + Na+ [inside]
  TRANS-RXN-126.cp, rxn29051; MetaCyc TRANS-RXN-126; BiGG ILEt2na, ILEt4; Rhea 29275, 29276, 29277, 29278; also called Branched-chain amino acid:Na+ symporter (Isoleucine); L-isoleucine transport in via sodium symport; L-isoleucine:Na+ symport; obsolete duplicate of rxn05241
L-Valine [outside] + Na+ [outside] <=> L-Valine [inside] + Na+ [inside]
  TRANS-RXN-126A.cp, rxn29052; MetaCyc TRANS-RXN-126A; BiGG VALt2na, VALt4; Rhea 29267, 29268, 29269, 29270; also called Branched-chain amino acid:Na+ symporter (Valine); L-valine transport in via sodium symport; L-valine:Na+ symport; obsolete duplicate of rxn05242
L-Leucine [outside] + Na+ [outside] <=> L-Leucine [inside] + Na+ [inside]
  TRANS-RXN-126B.cp, rxn29053; MetaCyc TRANS-RXN-126B; BiGG LEUt2na, LEUt4; Rhea 29263, 29264, 29265, 29266; also called Branched-chain amino acid:Na+ symporter (Leucine); L-leucine transport in via sodium symport; L-leucine:Na+ symport; obsolete duplicate of rxn05240
Nitrite [outside] <=> Nitrite [inside]
  TRANS-RXN-137.cp, rxn29054; MetaCyc TRANS-RXN-137; BiGG NARK, NO2tex; Rhea 28983, 28984, 28985, 28986; also called EX_no2_e; TRANS-RXN4LZ-42.cd; TRANS-RXN4LZ-6867.ce; TRANS-RXNBWI-115401; obsolete duplicate of rxn08999, rxn10823, rxn29236, rxn33542, rxn33543
Cl- [outside] <=> Cl- [inside]
  TRANS-RXN-139.cp, rxn29055; BiGG CLtex, Clt; Rhea 29823, 29824, 29825, 29826; also called TRANS-RXN-139.ce; chloride (Cl-1) transport via diffusion; chlorideion transport out via diffusion; obsolete duplicate of rxn08234, rxn10473, rxn38728
Cyanate [outside] <=> Cyanate [inside]
  TRANS-RXN-14.cp, rxn29056; MetaCyc TRANS-RXN-14; BiGG CYNTtex; also called Cyanate transport via diffusion; obsolete duplicate of rxn08279, rxn32499
Ni2+ [outside] <=> Ni2+ [inside]
  TRANS-RXN-141B.cp, rxn29057; MetaCyc TRANS-RXN-141B, TRANS-RXN0-584; BiGG NI2tex, NI2tpp, NIt5; Rhea 29831, 29832, 29833, 29834; also called EX_ni2_e; Ni2+ export; nickel (+2) transport in via permease (no H+); nickel transport in/out via permease (no H+); obsolete duplicate of rxn08991, rxn08992, rxn10581
Ca2+ [inside] <=> Ca2+ [outside]
  TRANS-RXN0-497.cp, rxn29058; MetaCyc TRANS-RXN-144, TRANS-RXN0-497; BiGG CA2tex; Rhea 29671, 29672, 29673, 29674; also called TRANS-RXNBWI-115627.ce; calcium (Ca+2) transport via diffusion; obsolete duplicate of rxn08186, rxn29529
O-Antigens [inside] <=> O-Antigens [outside]
  TRANS-RXN-146.cp, rxn29059
H2CO3 [outside] <=> H2CO3 [inside]
  TRANS-RXN-151.cp, rxn29060; dG'0 0.0 +/- 0.0 kcal/mol (Group contribution); BiGG HCO3tn; Rhea 28695, 28696, 28697, 28698; also called EX_h2co3_e; H2CO3 transport; H2CO3TP; H2CO3transport; obsolete duplicate of rxn10826, rxn13310, rxn29238, rxn31553
Phosphoenolpyruvate [inside] + Ursin [outside] => Pyruvate [inside] + Arbutin-6P [inside]
  TRANS-RXN-153.cp, rxn29061; dG'0 -9.1 +/- 0.4 kcal/mol (eQuilibrator); BiGG ARBTptspp; Rhea 34943, 34944, 34945, 34946; also called arbutin transport via PEP:Pyr PTS; beta-glucoside-specific PTS system IIABC component; obsolete duplicate of rxn05501
Phosphoenolpyruvate [inside] + Salicin [outside] => Pyruvate [inside] + Salicin-6P [inside]
  TRANS-RXN-153A.cp, rxn29062; dG'0 -9.4 +/- 1.5 kcal/mol (dGPredictor); BiGG SALCpts; also called salicin transport via PEP:Pyr PTS; obsolete duplicate of rxn05647
Phosphoenolpyruvate [inside] + beta-Cellobiose [outside] => Pyruvate [inside] + cellobiose 6-phoshate [inside]
  TRANS-RXN-155.cp, rxn29063; dG'0 -9.4 +/- 1.5 kcal/mol (dGPredictor)
Phosphoenolpyruvate [inside] + D-Fructose [outside] => Pyruvate [inside] + D-fructose-1-phosphate [inside]
  TRANS-RXN-158.cp, rxn29064; dG'0 -10.8 +/- 1.5 kcal/mol (dGPredictor); BiGG FRUpts, FRUptspp; also called D-fructose transport via PEP:Pyr PTS; fructose-specific PTS system enzyme IIBC component; mannose-specific PTS system component IIAB; mannose-specific PTS system component IIC; obsolete duplicate of rxn05560, rxn08536
Phosphoenolpyruvate [inside] + D-Fructose [outside] <=> Pyruvate [inside] + beta-D-Fructose 6-phosphate [inside]
  TRANS-RXN-158A.cp, rxn29066; dG'0 -8.6 +/- 0.4 kcal/mol (eQuilibrator)
L-Glutamate [outside] + 2 H+ [outside] <=> L-Glutamate [inside] + 2 H+ [inside]
  TRANS-RXN-162.cp, rxn29068; dG'0 0.0 +/- 1.1 kcal/mol (Group contribution); MetaCyc TRANS-RXN-162; Rhea 29027, 29028, 29029, 29030; also called L-glutamate:proton symport
Phosphoenolpyruvate [inside] + MANNOSE [outside] => Pyruvate [inside] + D-mannose-6-phosphate [inside]
  TRANS-RXN-165.cp, rxn29069; dG'0 -11.9 +/- 0.5 kcal/mol (eQuilibrator)
Phosphoenolpyruvate [inside] + Sorbitol [outside] => Pyruvate [inside] + D-glucitol 6-phosphate [inside]
  TRANS-RXN-169.cp, rxn29070; dG'0 -9.3 +/- 1.5 kcal/mol (dGPredictor); BiGG SBTpts, SBTptspp; also called D-sorbitol transport via PEP:Pyr PTS; obsolete duplicate of rxn09242, rxn10184
H+ [outside] + L-Fucose [outside] <=> H+ [inside] + L-Fucose [inside]
  Transport of L-fucose, rxn29075; BiGG FUCt, FUCtpp; Rhea 29023, 29024, 29025, 29026; also called L-Fucose transport in via proton symport; L-fucose transport via proton symport; obsolete duplicate of rxn05691, rxn08541
Peptide-Antibiotics [outside] <=> Peptide-Antibiotics [inside]
  TRANS-RXN-205A.cp, rxn29078
H+ [outside] + beta D-Galactose [outside] <=> H+ [inside] + beta D-Galactose [inside]
  TRANS-RXN-21.cp, rxn29080
2 H+ [inside] <=> 2 H+ [outside]
  TRANS-RXN-218.ce, rxn29081; dG'0 0.0 +/- 0.0 kcal/mol (Group contribution); MetaCyc TRANS-RXN-218; also called TRANS-RXN-218.cd; obsolete duplicate of rxn27372
Citrulline [inside] <=> Citrulline [outside]
  TRANS-RXN-227.cm, rxn29082; MetaCyc TRANS-RXN-227; also called TRANS-RXN-228.cd
Citrulline [inside] <=> Citrulline [outside]
  TRANS-RXN-228.cd, rxn29083; MetaCyc TRANS-RXN-227; also called TRANS-RXN-227.cm; obsolete duplicate of rxn29082, rxn32225
Ornithine [inside] <=> Ornithine [outside]
  TRANS-RXN-229.cd, rxn29084; MetaCyc TRANS-RXN-230; BiGG ORNt, ORNtex; also called EX_orn_e; TRANS-RXN-230.cm; ornithine transport via diffusion; transport of l-ornithine (secondary antiport); obsolete duplicate of rxn09048, rxn10824, rxn29085
Ornithine [inside] <=> Ornithine [outside]
  TRANS-RXN-230.cm, rxn29085; MetaCyc TRANS-RXN-230; BiGG ORNt, ORNtex; also called EX_orn_e; TRANS-RXN-229.cd; ornithine transport via diffusion; transport of l-ornithine (secondary antiport); obsolete duplicate of rxn09048, rxn10824, rxn29084
L-Glutamine [inside] <=> L-Glutamine [outside]
  TRANS-RXN-231.cm, rxn29086; MetaCyc TRANS-RXN-233; BiGG GLNtex; also called EX_gln_L_e; L-glutamine transport via diffusion; TRANS-RXN-233.cd; transport of l-glutamine (passive); obsolete duplicate of rxn08625, rxn10928, rxn29087, rxn33058
L-Glutamine [inside] <=> L-Glutamine [outside]
  TRANS-RXN-233.cd, rxn29087; MetaCyc TRANS-RXN-233; BiGG GLNtex; also called EX_gln_L_e; L-glutamine transport via diffusion; TRANS-RXN-231.cm; transport of l-glutamine (passive); obsolete duplicate of rxn08625, rxn10928, rxn29086, rxn33058
L-Glutamate [inside] <=> L-Glutamate [outside]
  TRANS-RXN-234.cd, rxn29088; dG'0 0.0 +/- 1.1 kcal/mol (Group contribution); MetaCyc TRANS-RXN-211, TRANS-RXN-232, TRANS-RXN-234; BiGG AGP1_1, AGP3_1, DIP5_1, GAP1_1, GLUt7m, GLUtex; Rhea 66336, 66337, 66338, 66339; also called EX_glu_L_e; General amino acid permease AGP1; Glutamate transport (uniporter); JM_Cre_612; obsolete duplicate of rxn08633, rxn10917, rxn13304, rxn31191
H+ [outside] + 2-Aminobutan-4-olide [inside] <=> H+ [inside] + 2-Aminobutan-4-olide [outside]
  TRANS-RXN-242A.cp, rxn29089; Rhea 28999, 29000, 29001, 29002
H+ [outside] + Neu5Ac [outside] <=> H+ [inside] + Neu5Ac [inside]
  Transport of N-acetylneuraminate, rxn29090; MetaCyc TRANS-RXN-25; BiGG ACNAMt2, ACNAMt2pp; Rhea 28987, 28988, 28989, 28990; also called N-acetylneuraminate proton symport; obsolete duplicate of rxn05487, rxn08050, rxn29660